# Guard cell, mestome sheath, and epidermis, tissue not stated

Organism: Oryza sativa
Source: GreenCells
Tissue: tissue not stated

Published markers (1):
- LOC_Os03g17350: ABCG5; https://doi.org/10.1016/j.jgg.2021.06.025
